# DosR regulon

Organism: Mycobacterium smegmatis str. MC2 155
Source: RegPrecise 3
Regulator type: Transcription factor
Regulation mode: activator
Size: 33 genes in 16 operons
Method: comparative genomics reconstruction; positions are relative to the first gene's start codon

Regulated operons:
- acg-usp-dosR-MAV_4110-MSMEG_5242-dosT. Site: TGAGGACCAAAGACCCTA at -51 (score 4.6). Genes: acg (MSMEG_5246): nitroreductase; usp (MSMEG_5245): universal stress protein; dosR (MSMEG_5244): two component transcriptional regulator, DosR; MAV_4110 (MSMEG_5243): hypothetical protein; MSMEG_5242: acyltransferase, ws/dgat/mgat subfamily protein; dosT (MSMEG_5241): two-component system sensor kinase, DosT.
- MSMEG_3935-DGAT. Site: AGGTGACTTTCGGCCCTG at -81 (score 4.3). Genes: MSMEG_3935: hypothetical protein; DGAT (MSMEG_3933): wax-dgat acyltransferase.
- otsB1. Site: CAGGGCCGTTGGTCACCG at -81 (score 4.4). Genes: otsB1 (MSMEG_3954): trehalose-6-phosphate phosphatase.
- DGAT. Site: ATGGGACTTCTGCCCCTG at -60 (score 3.6). Genes: DGAT (MSMEG_3948): wax-dgat acyltransferase.
- acg-dosR. Sites: CAGGGTCCTACGGCCCCC at -125 (score 4.5); TGAGGACCATAGTCCCTG at -104 (score 4.8). Genes: acg (MSMEG_3943): nitroreductase; dosR (MSMEG_3944): two component transcriptional regulator, DosR.
- MSMEG_3616-adhA. Site: CCAGGGCGTAAGGCCCGA at -51 (score 3.7). Genes: MSMEG_3616: integral membrane protein; adhA (MSMEG_3615): alcohol dehydrogenase.
- MSMEG_3953-MSMEG_3951. Site: CGGTGACCAACGGCCCTG at -51 (score 4.4). Genes: MSMEG_3953: 3-oxoacyl-(acyl-carrier protein) synthase; MSMEG_3951: 3-oxoacyl-[acyl-carrier-protein] synthase III.
- usp. Sites: AAGGGACCGAAGTCCACG at -150 (score 4.1); CCGGGACTTAGGTCACCA at -79 (score 4.3). Genes: usp (MSMEG_3939): universal stress protein.
- pfkB. Sites: TAGGGACGAAAGTCTCAA at -145 (score 4.4); GTGCGACTTCGGTCCCTA at -51 (score 3.6). Genes: pfkB (MSMEG_3947): probable phosphofructokinase.
- hspX-MSMEG_3931-MSMEG_3930-MSMEG_3929-MSMEG_3928-MSMEG_3927-MSMEG_3926. Sites: GAAGGCCTTAGGTCACCT at -324 (score 4); CAGGGACGAAAGTTCGTG at -105 (score 3.9); ACGGGACTTCGGTCCCTA at -84 (score 4.6). Genes: hspX (MSMEG_3932): heat shock protein HspX_1; MSMEG_3931: 4Fe-4S ferredoxin, iron-sulfur binding protein; MSMEG_3930: flavodoxin oxidoreductase; MSMEG_3929: NADH ubiquinone oxidoreductase, 20 kDa subunit; MSMEG_3928: oxidoreductase; MSMEG_3927: hypothetical protein; MSMEG_3926: cation transportind ATPase.
- Rv2004c. Sites: CAGGGACTATGGTCCTCA at -73 (score 4.8); GGGGGCCGTAGGACCCTG at -52 (score 4.5). Genes: Rv2004c (MSMEG_3942): hypothetical protein.
- usp-MSMEG_3952. Site: AAAGGACCAAAGGCCCTT at -80 (score 4.7). Genes: usp (MSMEG_3950): universal stress protein; MSMEG_3952: hypothetical protein.
- MAV_3502. Site: TTGAGACTTTCGTCCCTA at -88 (score 4.4). Genes: MAV_3502 (MSMEG_3949): hypothetical protein.
- usp. Site: TAGGGACTTTCGGCCATT at -51 (score 4.4). Genes: usp (MSMEG_5733): universal stress protein protein.
- MSMEG_3940. Site: TCGGGACTTTCGTCCCTA at -79 (score 4.9). Genes: MSMEG_3940: universal stress protein family protein.
- MSMEG_3946-Rv1996. Site: CAGGGGCAGAAGTCCCAT at -117 (score 3.6). Genes: MSMEG_3946: probable conserved transmembrane protein; Rv1996 (MSMEG_3945): universal stress protein.

Biological process: Dormancy
Effector: Oxygen; Carbon monoxide; Nitric oxide
Regulator family: LuxR
Regulator locus tag: MSMEG_5244, MSMEG_3944
Regulog: DosR - Actinomycetales
